Caption: The computed catalytic cycle (top) and reaction coordinate diagram (bottom). The pathway that leads to the major product is a concerted asynchronous (2+2) aldol-lactonization process while all minor products undergo a spiro-lactonization mechanism that traps the forming enolate with the catalyst iminium. Previously postulated pathway, involving the formation of the zwitterionic aldol adduct, does not exist on this potential energy surface.
Paper: Catalytic Kinetic Resolution of a Dynamic Racemate: Highly Stereoselective β-Lactone Formation by N-Heterocyclic Carbene Catalysis. Ryne C. Johnston, et al. Chem Sci. ;5(5):1974-1982. PMC4096939, Figure 1
Pathway figure: The computed catalytic cycle (top) and reaction coordinate diagram (bottom)
